Organism: Homo sapiens
Source: CORUM
Cell line: COS-7 cells; HEK293 cells
Purification: enzyme linked immunosorbent assay; bimolecular fluorescence complementation
Reference: PMID 27936173

Subunits (2):
- GPR83 (G protein-coupled receptor 83): G-protein coupled receptor 83
- MC3R (melanocortin 3 receptor): Melanocortin receptor 3

Complex: GPR83-MC3R complex
Functions: G protein-coupled receptor signaling pathway; neuropeptide signaling pathway
